Automatic matches of the figure's words to Homo sapiens gene names (unchecked): GNA11, GNAQ, BAP1, SF3B1, EIF1AX
Automatic matches of the figure's words to Mus musculus gene names (unchecked): ras, pc, pk, Gna11, Gnaq, Bap1, Sf3b1, Eif1ax

Caption: Several mutations of oncogenes, including GNAQ, GNA11, BAP1, SF3B1, and EIF1AX, may induced cell survival, migration, invasion, proliferation, and differentiation in UM via signaling pathways, including Raf-MEK-ERK pathway, PI3-kinase/Akt, protein kinase C/NF-κB, and YAP pathways.Akt, v-akt murine thymoma viral oncogene homolog; BAP1, breast cancer susceptibility gene 1 (BRCA1)-associated protein 1; EIF1AX ; GNA11, G protein subunit alpha 11; GNAQ, G protein subunit alpha Q; NF-κB, nuclear factor kappa B; PI3, phosphatidylinositol 3; Raf-MEK-ERK, v-raf murine sarcoma viral oncogene homologue)/mitogen-activated protein kinase (MAPK) extracellular signal regulated kinase/extracellular signal regulated kinase; UM, uveal melanoma; YAP, yes-associate protein.
Paper: Clinicopathological and prognostic significance and molecular mechanisms governing uveal melanoma. Meng-Yu Wu, et al. Ther Adv Med Oncol. 2020;12:1758835920917566. PMC7281640, F2
Pathway figure: Clinicopathological and prognostic significance and molecular mechanisms governing uveal melanoma
